# α-methylserine-O-phosphate
Type: synthetic organic

Targets:
- mGlu2 receptor [Grm2] (antagonist; pKi 5.3; rat; PMID 9504391)
- mGlu6 receptor [Grm6] (antagonist; pEC50 4.1; rat; PMID 12769621)
- mGlu7 receptor [GRM7] (antagonist; pKi 4.4; human; PMID 11138847)
- mGlu8 receptor [Grm8] (antagonist; pIC50 5.3; rat; PMID 12769621)